Pathway figure: Signaling network of the MSC components related to protein synthesis and cancer
Paper: Evolution of the multi-tRNA synthetase complex and its role in cancer. Do Young Hyeon, et al. J Biol Chem. 2019 Apr 5;294(14):5340-5351. PMC6462501, F2
Possible Homo sapiens genes, matched automatically to the figure's text: FAS, DAXX, CDK4, MTOR, VEGFA, TRAF2, SMURF2, ATR, ATM

Caption: Signaling network of the MSC components related to protein synthesis and cancer. A, cancer-related signaling network mediated by the MSC-forming ARSs and AIMPs. LRS functioning as a leucine sensor interacts with the RagD GTPase to stimulate the mTOR pathway (, ). KRS forms a metastasis-promoting interaction with the 67-kDa laminin receptor in the cell membrane (, ). Caspase-8 cleaves the N-terminal 12 amino acids of KRS, exposing its PDZ-binding motif at the C terminus. Syntenin binds to the exposed PDZ-binding motif of KRS and facilitates the exosome-mediated secretion of MSC-dissociated KRS (). Induced by growth stimuli, MRS is translocated to the nucleoli to stimulate rRNA synthesis (). MRS binds to and stabilizes CDK4 to promote the cell cycle in p16-negative cancers (). QRS binds to apoptosis signal-regulating kinase 1 (ASK1) to regulate apoptosis in a glutamine-dependent manner (). EPRS forms the GAIT (interferon γ–activated inhibitor of translation) complex with other cell factors to regulate the expression of VEGF-A mRNA (). AIMP2 is one of three nonenzymatic factors, and it works as a potent tumor suppressor through multiple pathways, including TGF-β- (), TNFα- (), Wnt- (), and p53 ()-mediated pathways. AIMP3 is mobilized to the nucleus by DNA damage (, ) or via an oncogenic stimulus () to activate p53 via ATM/ATR for DNA repair. B, MRS forms a complex with AIMP3 via their GST-homology domains (). AIMP3 relays methionylated tRNA to the initiation factor to facilitate protein synthesis (). However, upon DNA damage, MRS is phosphorylated by the activated GCN2 at the serine 662 residue that blocks tRNAMet binding, leading to the inhibition of protein synthesis (). The dissociated AIMP3 is translocated into nucleus and activates ATM and ATR for DNA repair ().
